AP-4 complex subunit sigma-1
KEGG ortholog K12403
Symbol: AP4S1

## Pathways
- Lysosome (map04142)

## Diseases
- Hereditary spastic paraplegia (H00266)

## Functional classification
- KEGG Orthology (KO) > Brite Hierarchies > Protein families: genetic information processing > Membrane trafficking
- Membrane trafficking > Endosome - Golgi transport > Others > AP-4 complex

## Genes in model organisms
- Homo sapiens (human): AP4S1
- Mus musculus (house mouse): Ap4s1
- Arabidopsis thaliana (thale cress): AT2G19790
- Rattus norvegicus (rat): Ap4s1
- Danio rerio (zebrafish): ap4s1
- Oryza sativa japonica (Japanese rice): 4345488, 4348463

## Cross-references
- TC: 9.B.278.1.5

## References
- Dell'Angelica EC et al. AP-4, a novel protein complex related to clathrin adaptors. J Biol Chem 274:7278-85 (1999) doi:10.1074/jbc.274.11.7278
